Cacna1c (MGI:MGI:103013)
Organism: Mus musculus
Type: Gene Ontology causal activity model

Annotated activities:
- Cacna1c acts causally upstream of or within adult walking behavior [genetic interaction: PMID 9882694]
- Cacna1c acts causally upstream of or within calcium ion import across plasma membrane (occurs in cardiac muscle cell) [direct assay: PMID 32109384]
- Cacna1c acts causally upstream of or within insulin secretion (occurs in pancreas; occurs in type B pancreatic cell) [mutant phenotype: PMID 12881419]
- Cacna1c acts causally upstream of or within glucose homeostasis [mutant phenotype: PMID 12881419]
- Cacna1c acts causally upstream of or within cell communication involved in cardiac conduction (occurs in cardiac muscle cell) [direct assay: PMID 32109384]
- Cacna1c acts causally upstream of or within regulation of vasoconstriction [mutant phenotype: PMID 14609949]
- Cacna1c acts causally upstream of or within chemical synaptic transmission [mutant phenotype: PMID 16251435]
- Cacna1c acts causally upstream of or within calcium ion transport (occurs in bladder; occurs in smooth muscle myoblast) [mutant phenotype: PMID 15132976]
- Cacna1c acts causally upstream of or within regulation of organ growth [mutant phenotype: PMID 15132976]
- Cacna1c acts causally upstream of or within calcium-ion regulated exocytosis (occurs in type B pancreatic cell; occurs in pancreas) [mutant phenotype: PMID 12881419]
- Cacna1c acts causally upstream of or within regulation of blood pressure [mutant phenotype: PMID 14609949]
- Cacna1c acts causally upstream of or within intracellular calcium ion homeostasis (occurs in smooth muscle myoblast; occurs in bladder) [mutant phenotype: PMID 15132976]
- Cacna1c acts causally upstream of or within visual learning [mutant phenotype: PMID 16251435]
- Cacna1c acts causally upstream of or within smooth muscle contraction involved in micturition [mutant phenotype: PMID 15132976]
- Cacna1c acts causally upstream of or within growth hormone secretion [direct assay: PMID 1385406]
- Cacna1c acts causally upstream of or within calcium ion transport [direct assay: PMID 7635187]
- Cacna1c acts causally upstream of or within smooth muscle contraction (occurs in intestine smooth muscle) [mutant phenotype: PMID 16636102]
- Cacna1c has protein binding; input Cacnb2 [physical interaction: PMID 16787652]
- Cacna1c has protein binding; input Ryr2 [physical interaction: PMID 16352659]
- Cacna1c has voltage-gated calcium channel activity; occurs in artery smooth muscle; occurs in muscle cell [mutant phenotype: PMID 14609949]
- Cacna1c has voltage-gated calcium channel activity; occurs in pancreas; occurs in type B pancreatic cell [mutant phenotype: PMID 12881419]
- Cacna1c has voltage-gated calcium channel activity [author statement supported by traceable reference, direct assay: PMID 11784029, PMID 7814415]
- Cacna1c has voltage-gated calcium channel activity involved in cardiac muscle cell action potential; occurs in cardiac muscle cell [direct assay: PMID 32109384]
Other statements:
- Cacna1c (located in T-tubule) [direct assay: PMID 22355118]
- Cacna1c (located in Z disc (part of regular ventricular cardiac myocyte)) [direct assay: PMID 19383796]
- Cacna1c (located in dendritic shaft (part of GABAergic neuron; part of hippocampus)) [direct assay: PMID 15090038]
- Cacna1c (located in dendritic shaft (part of hippocampus; part of glutamatergic neuron)) [direct assay: PMID 15090038]
- Cacna1c (located in dendritic shaft (part of hippocampus; part of pyramidal neuron)) [direct assay: PMID 15090038]
- Cacna1c (located in dendritic shaft (part of interneuron; part of hippocampus)) [direct assay: PMID 15090038]
- Cacna1c (located in membrane (part of bladder)) [direct assay: PMID 15132976]
- Cacna1c (located in neuronal cell body (part of GABAergic neuron; part of hippocampus)) [direct assay: PMID 15090038]
- Cacna1c (located in neuronal cell body (part of glutamatergic neuron; part of hippocampus)) [direct assay: PMID 15090038]
- Cacna1c (located in neuronal cell body (part of hippocampus; part of pyramidal neuron)) [direct assay: PMID 15090038]
- Cacna1c (located in neuronal cell body (part of interneuron; part of hippocampus)) [direct assay: PMID 15090038]
- Cacna1c (located in plasma membrane (part of GABAergic neuron; part of hippocampus)) [direct assay: PMID 15090038]
- Cacna1c (located in plasma membrane (part of hippocampus; part of glutamatergic neuron)) [direct assay: PMID 15090038]
- Cacna1c (located in plasma membrane (part of interneuron; part of hippocampus)) [direct assay: PMID 15090038]
- Cacna1c (located in plasma membrane (part of pyramidal neuron; part of hippocampus)) [direct assay: PMID 15090038]
- Cacna1c (located in plasma membrane) [direct assay: PMID 7598723]
- Cacna1c (part of caveolar macromolecular signaling complex (located in muscle cell (part of heart))) [direct assay: PMID 16648270]
- Cacna1c (part of voltage-gated calcium channel complex) [author statement supported by traceable reference: PMID 11296258]